Reaction: 1,1-dichloroethylene,NADPH:oxygen oxidoreductase (RH-hydroxylating or -epoxidizing)
KEGG reaction R07089

[Equation]
1,1-Dichloroethylene + NADPH + Oxygen + H+ <=> 1,1-Dichloroethylene epoxide + NADP+ + H2O

[Compounds]
  H2O (C00001, H2O)
  NADPH (C00005, C21H30N7O17P3)
  NADP+ (C00006, C21H29N7O17P3)
  Oxygen (C00007, O2)
  H+ (C00080, H)
  1,1-Dichloroethylene (C14039, C2H2Cl2)
  1,1-Dichloroethylene epoxide (C14857, C2H2Cl2O)

[Substrate-product pairs]
  NADPH / NADP+ (RC00001)
  1,1-Dichloroethylene / 1,1-Dichloroethylene epoxide (RC01749)

[Pathways]
  Metabolism of xenobiotics by cytochrome P450 (map00980)

[Enzymes]
  (EC 1.14.14.-)

[Orthologs]
  cytochrome P450 family 2 subfamily E1 (CYP2E1, K07415): human CYP2E1

[Comment]
  CYP2E1, CYP2F2/3/4
